Pathway figure: Whole-genome resequencing provides insights into the population structure and domestication signatures of ducks in eastern China
Paper: Whole-genome resequencing provides insights into the population structure and domestication signatures of ducks in eastern China. Peishi Feng, et al. BMC Genomics. 2021;22:401. PMC8165772, F7
Automatic matches of the figure's words to Homo sapiens gene names (unchecked): GRB2, SHE, ENPP1

Caption: Selection of the insulin signaling pathway [, ]. The candidate genes under selection in duck domestication are shown in red
